Relations of Homo sapiens OR8J3 in Comparative Toxicogenomics Database, through Pathway Commons

OR8J3 is affected by benzo[a]pyrene [PMID 27901495]; fulvestrant [PMID 31601247]; valproic acid [PMID 29154799].